EC 1.8.99.B3: Cys-type anaerobic sulfatase-maturating enzyme (BRENDA)
Reaction: a [sulfatase]-L-cysteine + S-adenosyl-L-methionine + reduced acceptor = a [sulfatase]-3-oxo-L-alanine + L-methionine + 5'-deoxyadenosine + acceptor
Class: Oxidoreductases > Acting on a sulfur group of donors > With unknown physiological acceptors
Synonyms: anaerobic sulfatase-maturating enzyme, anSME, anSMEcpe, AtsB, nSMEcpe